Pathway figure: Summary diagram showing the role of ATG16L1 and NOD2 in the autophagy pathway and the defects observed when Crohn’s disease (CD) associated mutations are present
Paper: The Role of Autophagy in Crohn’s Disease. Paul Henderson, et al. Cells. 2012 Sep;1(3):492-519. PMC3901108, F3
Text mining of the figure suggests these Homo sapiens genes: ATG16L1, NOD2, ATG5, ATG7
Text mining of the figure suggests these Mus musculus genes: Atg16l1, Nod2, Atg5, Atg7

Caption: Summary diagram showing the role of ATG16L1 and NOD2 in the autophagy pathway and the defects observed when Crohn’s disease (CD) associated mutations are present. The left panel shows the normal autophagy response with NOD2 recruiting ATG16L1 to the plasma membrane, normal autophagosome and autophagolysosome formation, followed by MHC II antigen presentation and an appropriate adaptive immune response. The right panel demonstrates abnormal membrane localisation of ATG16L1 with the LRR and T300A mutations resulting in abnormal bacterial killing and defective antigen presentation.
